Reaction: acyl carrier protein + 1,2-dihexadec-9-enoyl-sn-glycerol 3-phosphate (MNXM90510) = Cis-hexadec-9-enoyl-[acyl-carrier protein] (n-C16:1) (MNXM89949) + 1-hexadec-9-enoyl-sn-glycerol 3-phosphate (MNXM91047)
Not balanced or not checked.
Compounds:
- acyl carrier protein (named as in the source reaction)
- 1,2-dihexadec-9-enoyl-sn-glycerol 3-phosphate (MNXM90510; biggM:pa161), C35H64O8P, charge -1, SMILES CCCCCCC=CCCCCCCCC(=O)OCC(COP(=O)([O-])O)OC(=O)CCCCCCCC=CCCCCCC
- Cis-hexadec-9-enoyl-[acyl-carrier protein] (n-C16:1) (MNXM89949; biggM:hdeACP), C27H49N2O8PS*, charge -1, SMILES [*]OP(=O)([O-])OCC(C)(C)C(O)C(=O)NCCC(=O)NCCSC(=O)CCCCCCCC=CCCCCCC
- 1-hexadec-9-enoyl-sn-glycerol 3-phosphate (MNXM91047; biggM:1hdec9eg3p)

The same reaction in each source database:
- BiGG: Acyl carrier protein + 1,2-dihexadec-9-enoyl-sn-glycerol 3-phosphate = 1-hexadec-9-enoyl-sn-glycerol 3-phosphate + Cis-hexadec-9-enoyl-[acyl-carrier protein] (n-C16:1)
- BiGG: Acyl carrier protein + 1,2-dihexadec-9-enoyl-sn-glycerol 3-phosphate = Cis-hexadec-9-enoyl-[acyl-carrier protein] (n-C16:1) + 1-hexadec-9-enoyl-sn-glycerol 3-phosphate

Names: 1-hexadec-7-enoyl-sn-glycerol 3-phosphate O-acyltransferase (n-C16:1); 1-9-Hexadecenoyl-sn-glycerol-3-phosphate O-acyltransferase (16:1(9Z)) (ACP Substrate); 1-acylglycerol-3-phosphate O-acyltransferase
EC numbers: 2.3.1.51 (1-acylglycerol-3-phosphate O-acyltransferase)
Source identifiers: BiGG AGPAT161, BiGG AGPATACP_HDE_HDE_h
MetaNetX MNXR95564
